Pathway: D-glycero-D-manno-heptose 7-phosphate biosynthesis
Organism: Actinobacillus pleuropneumoniae serotype 5b (strain L20)

Class: Carbohydrate biosynthesis

Sub-pathway: D-glycero-alpha-D-manno-heptose 7-phosphate and D-glycero-beta-D-manno-heptose 7-phosphate from sedoheptulose 7-phosphate
Step 1 of 1: Phosphoheptose isomerase, gene gmhA (APL_0798), UniProt A3N0F8, EC 5.3.1.28
  2 D-sedoheptulose 7-phosphate = D-glycero-alpha-D-manno-heptose 7-phosphate + D-glycero-beta-D-manno-heptose 7-phosphate [RHEA:27489]
  Cofactors: Zn(2+)
  Location: Cytoplasm
  Evidence for the pathway: by sequence model
